Curated chemical-gene interactions, Comparative Toxicogenomics Database
Organism: Danio rerio

Effects on cell and tissue processes:
- the compound results in increased negative regulation of toll-like receptor 4 signaling pathway, in Tissues (PMID 33706241)

Compound: Inflammation Mediators (MeSH D018836)
